Automatic matches of the figure's words to Homo sapiens gene names (unchecked): CEBPD, CEBPG, SOD1
Automatic matches of the figure's words to Mus musculus gene names (unchecked): Cebpd, Cebpg, Sod1

Caption: The shortest pathway identified by our system. Pathways including the gene CEBPD and SOD1 were the shortest pathways in our computational results, which indicates SOD1 (p-value = 4.01E-04) does not interact with other genes or pathways. We were curious about what caused the chemoresistant mechanism after SOD1 was regulated. Cisplatin caused DNA damage as well as reactive oxygen species (ROS), which triggered cell cycle arrest or/and apoptosis. Cisplatin induced CEBPD by an as of yet unidentified mechanism which activated the SOD1 gene expression. Superoxide anion (O2•-) is dismutated by SOD1 and converted to H2O2 which can be further neutralized to water and oxygen by catalase []. The reduced ROS levels in their model caused the cisplatin-resistant phenotype. These results call for an assessment of CEBPD and SOD1 expression in bladder tumors as a potential means of predicting cisplatin resistance. According to our computational results, SOD1 has significant differential expressions between chemosensitive and chemoresistant array data and is activated by CEBPD as well. We may make a reasonable assumption that this phenomenon occurs in ovarian chemoresistance. Based on this biological evidence and our computational experiment results, we can infer that SOD1 plays a critical role in ovarian chemoresistance.
Paper: An integrative approach to identifying cancer chemoresistance-associated pathways. Shih-Yi Chao, et al. BMC Med Genomics. 2011;4:23-23. PMC3070611, F5
Pathway figure: The shortest pathway identified by our system
